source.multivalued (SBML model, repository sybila/biodivine-boolean-models)


Species
- CycD: levels 0-1. CycD is an input node marked with an auto-regulation.
- Rb2: levels 0-1
- E2F: levels 0-1
- CycE: levels 0-1
- CycA: levels 0-1
- CycB: levels 0-1
- p27_1: levels 0-2
- Cdc20: levels 0-1
- Cdh1: levels 0-1
- UbcH10: levels 0-1
- Skp2: levels 0-1
- Rb1: levels 0-1
- p27_2: levels 0-1

Logical rules
- CycD: level 1 if CycD = 1; otherwise 0
   inputs: CycD (activates)
- Rb2: level 1 if CycD = 0 and CycE = 0 and CycA = 0 and CycB = 0 and Rb1 = 1 or CycD = 0 and CycE = 0 and CycA = 0 and CycB = 1 and p27_1 >= 1 and Rb1 = 1 or CycD = 0 and CycE = 0 and CycA = 1 and p27_1 >= 1 and Rb1 = 1 or CycD = 0 and CycE = 1 and CycA = 0 and p27_1 >= 1 and Rb1 = 1 or CycD = 0 and CycE = 1 and CycA = 1 and CycB = 0 and p27_1 >= 1 and Rb1 = 1; otherwise 0
   inputs: CycD (inhibits), CycE (inhibits), CycA (inhibits), CycB (inhibits), p27_1 (activates), Rb1 (activates)
- E2F: level 1 if Rb2 = 0 and CycA = 0 and CycB = 0 or Rb2 = 0 and CycA = 0 and CycB = 1 and Cdc20 = 0 or Rb2 = 0 and CycA = 1 and CycB = 0 and Skp2 = 0 or Rb2 = 0 and CycA = 1 and CycB = 0 and Skp2 = 1 and p27_2 = 1 or Rb2 = 0 and CycA = 1 and CycB = 1 and Cdc20 = 0 and Skp2 = 0 or Rb2 = 0 and CycA = 1 and CycB = 1 and Cdc20 = 0 and Skp2 = 1 and p27_2 = 1 or Rb2 = 1 and CycA = 0 and CycB = 0 and Rb1 = 0 or Rb2 = 1 and CycA = 0 and CycB = 1 and Cdc20 = 0 and Rb1 = 0 or Rb2 = 1 and CycA = 1 and CycB = 0 and Skp2 = 0 and Rb1 = 0 or Rb2 = 1 and CycA = 1 and CycB = 0 and Skp2 = 1 and Rb1 = 0 and p27_2 = 1 or Rb2 = 1 and CycA = 1 and CycB = 1 and Cdc20 = 0 and Skp2 = 0 and Rb1 = 0 or Rb2 = 1 and CycA = 1 and CycB = 1 and Cdc20 = 0 and Skp2 = 1 and Rb1 = 0 and p27_2 = 1; otherwise 0
   inputs: Rb2 (inhibits), CycA (inhibits), CycB (inhibits), Cdc20 (inhibits), Skp2 (inhibits), Rb1 (inhibits), p27_2 (activates)
- CycE: level 1 if Rb2 = 0 and E2F = 1 or Rb2 = 1 and E2F = 1 and Rb1 = 0; otherwise 0
   inputs: Rb2 (inhibits), E2F (activates), Rb1 (inhibits)
- CycA: level 1 if E2F = 0 and CycA = 1 and Cdc20 = 0 and Cdh1 = 0 or E2F = 0 and CycA = 1 and Cdc20 = 0 and Cdh1 = 1 and UbcH10 = 0 or E2F = 0 and CycA = 1 and Cdc20 = 1 and UbcH10 = 0 or E2F = 1 and CycA = 0 and Cdc20 = 0 and Cdh1 = 0 and Rb1 = 0 or E2F = 1 and CycA = 0 and Cdc20 = 0 and Cdh1 = 1 and UbcH10 = 0 and Rb1 = 0 or E2F = 1 and CycA = 0 and Cdc20 = 1 and UbcH10 = 0 and Rb1 = 0 or E2F = 1 and CycA = 1 and Cdc20 = 0 and Cdh1 = 0 or E2F = 1 and CycA = 1 and Cdc20 = 0 and Cdh1 = 1 and UbcH10 = 0 or E2F = 1 and CycA = 1 and Cdc20 = 1 and UbcH10 = 0; otherwise 0
   inputs: E2F (activates), CycA (activates), Cdc20 (inhibits), Cdh1 (inhibits), UbcH10 (inhibits), Rb1 (inhibits)
- CycB: level 1 if Cdc20 = 0 and Cdh1 = 0 or Cdc20 = 1 and Cdh1 = 0 and UbcH10 = 0; otherwise 0
   inputs: Cdc20 (inhibits), Cdh1 (inhibits), UbcH10 (inhibits)
- p27_1: level 1 if CycD = 0 and p27_2 = 1 or CycD = 1 and CycE = 0 and CycA = 0 and CycB = 0 or CycD = 1 and CycE = 0 and CycA = 0 and CycB = 1 and Skp2 = 0 or CycD = 1 and CycE = 0 and CycA = 0 and CycB = 1 and Skp2 = 1 and p27_2 = 1 or CycD = 1 and CycE = 0 and CycA = 1 and CycB = 0 and p27_1 = 0 and Skp2 = 0 or CycD = 1 and CycE = 0 and CycA = 1 and CycB = 0 and p27_1 = 0 and Skp2 = 1 and p27_2 = 1 or CycD = 1 and CycE = 0 and CycA = 1 and CycB = 0 and p27_1 >= 1 or CycD = 1 and CycE = 0 and CycA = 1 and CycB = 1 and Skp2 = 0 or CycD = 1 and CycE = 0 and CycA = 1 and CycB = 1 and Skp2 = 1 and p27_2 = 1 or CycD = 1 and CycE = 1 and Skp2 = 0 or CycD = 1 and CycE = 1 and Skp2 = 1 and p27_2 = 1; otherwise 0
   inputs: CycD (activates), CycE (inhibits), CycA (inhibits), CycB (inhibits), p27_1 (activates), Skp2 (inhibits), p27_2 (activates)
- Cdc20: level 1 if CycB = 1; otherwise 0
   inputs: CycB (activates)
- Cdh1: level 1 if CycA = 0 and CycB = 0 or CycA = 0 and CycB = 1 and p27_1 >= 1 or CycA = 1 and p27_1 >= 1 and Skp2 = 0 or CycA = 1 and p27_1 >= 1 and Skp2 = 1 and p27_2 = 1; otherwise 0
   inputs: CycA (inhibits), CycB (inhibits), p27_1 (activates), Skp2 (inhibits), p27_2 (activates)
- UbcH10: level 1 if CycA = 0 and CycB = 0 and Cdc20 = 0 and Cdh1 = 0 or CycA = 0 and CycB = 0 and Cdc20 = 1 and Cdh1 = 0 or CycA = 0 and CycB = 0 and Cdc20 = 1 and Cdh1 = 1 and UbcH10 = 1 or CycA = 0 and CycB = 1 and Cdh1 = 0 or CycA = 0 and CycB = 1 and Cdh1 = 1 and UbcH10 = 1 or CycA = 1 and Cdh1 = 0 or CycA = 1 and Cdh1 = 1 and UbcH10 = 1; otherwise 0
   inputs: CycA (activates), CycB (activates), Cdc20 (activates), Cdh1 (inhibits), UbcH10 (activates)
- Skp2: level 1 if Rb2 = 0 or Rb2 = 1 and Cdh1 = 0 or Rb2 = 1 and Cdh1 = 1 and Rb1 = 0; otherwise 0
   inputs: Rb2 (inhibits), Cdh1 (inhibits), Rb1 (inhibits)
- Rb1: level 1 if Rb2 = 0 and CycE = 0 and CycA = 0 and CycB = 0 or Rb2 = 0 and CycE = 0 and CycA = 0 and CycB = 1 and p27_1 >= 1 or Rb2 = 0 and CycE = 0 and CycA = 1 and p27_1 >= 1 or Rb2 = 0 and CycE = 1 and p27_1 >= 1 or Rb2 = 1; otherwise 0
   inputs: Rb2 (activates), CycE (inhibits), CycA (inhibits), CycB (inhibits), p27_1 (activates)
- p27_2: level 1 if CycD = 0 and CycE = 0 and CycB = 0 and p27_1 >= 1 or CycD = 0 and CycE = 0 and CycB = 1 and p27_1 >= 1 and Skp2 = 0 or CycD = 0 and CycE = 1 and CycA = 0 and CycB = 0 and p27_1 >= 1 and Skp2 = 0 or CycD = 0 and CycE = 1 and CycA = 0 and CycB = 0 and p27_1 >= 1 and Skp2 = 1 and p27_2 = 1 or CycD = 0 and CycE = 1 and CycA = 0 and CycB = 1 and p27_1 >= 1 and Skp2 = 0 or CycD = 0 and CycE = 1 and CycA = 1 and p27_1 >= 1 and Skp2 = 0; otherwise 0
   inputs: CycD (inhibits), CycE (inhibits), CycA (inhibits), CycB (inhibits), p27_1 (activates), Skp2 (inhibits), p27_2 (activates)